IMP biosynthesis via de novo pathway in Brachyspira hyodysenteriae (strain ATCC 49526 / WA1)

Class: Purine metabolism

Sub-pathway: 5-formamido-1-(5-phospho-D-ribosyl)imidazole-4-carboxamide from 5-amino-1-(5-phospho-D-ribosyl)imidazole-4-carboxamide (10-formyl THF route)
Step 1 of 1: Bifunctional purine biosynthesis protein PurH, gene purH (BHWA1_02509), UniProt C0QXU6, EC 2.1.2.3, 3.5.4.10
  (6R)-10-formyltetrahydrofolate + 5-amino-1-(5-phospho-beta-D-ribosyl)imidazole-4-carboxamide = 5-formamido-1-(5-phospho-D-ribosyl)imidazole-4-carboxamide + (6S)-5,6,7,8-tetrahydrofolate [RHEA:22192]
  IMP + H2O = 5-formamido-1-(5-phospho-D-ribosyl)imidazole-4-carboxamide [RHEA:18445]
  Evidence for the pathway: by sequence model

Sub-pathway: IMP from 5-formamido-1-(5-phospho-D-ribosyl)imidazole-4-carboxamide
Step 1 of 1: Bifunctional purine biosynthesis protein PurH, gene purH (BHWA1_02509), UniProt C0QXU6, EC 2.1.2.3, 3.5.4.10
  (6R)-10-formyltetrahydrofolate + 5-amino-1-(5-phospho-beta-D-ribosyl)imidazole-4-carboxamide = 5-formamido-1-(5-phospho-D-ribosyl)imidazole-4-carboxamide + (6S)-5,6,7,8-tetrahydrofolate [RHEA:22192]
  IMP + H2O = 5-formamido-1-(5-phospho-D-ribosyl)imidazole-4-carboxamide [RHEA:18445]
  Evidence for the pathway: by sequence model
